amotl2a (ZFIN:ZDB-GENE-030131-9770)
GO-CAM causal activity model. Organism: Danio rerio.

Annotated activities:
- amotl2a acts causally upstream of or within regulation of cell shape [genetic interaction: PMID 28842668]
- amotl2a acts causally upstream of or within filopodium assembly [mutant phenotype: PMID 17293535]
- amotl2a acts causally upstream of or within actin cytoskeleton organization [genetic interaction: PMID 28842668]
- amotl2a acts causally upstream of or within convergent extension [mutant phenotype: PMID 17293535]
- amotl2a acts causally upstream of or within embryonic pattern specification [mutant phenotype: PMID 17293535]
- amotl2a acts causally upstream of or within angiogenesis [mutant phenotype: PMID 21937427]
- amotl2a acts causally upstream of or within cortical actin cytoskeleton organization [mutant phenotype: PMID 17293535]
- amotl2a acts causally upstream of or within dorsal aorta development [genetic interaction: PMID 28790366]
- amotl2a acts causally upstream of or within cell migration [mutant phenotype: PMID 17293535]
- amotl2a acts causally upstream of or within establishment of localization in cell [genetic interaction: PMID 17293535]
- amotl2a acts causally upstream of or within endothelial cell proliferation [mutant phenotype: PMID 21937427]
- amotl2a acts causally upstream of or within dorsal aorta morphogenesis [mutant phenotype: PMID 24806444]
- amotl2a has protein binding; input csk [physical interaction: PMID 17293535]
Other statements:
- amotl2a (located in cell cortex) [direct assay: PMID 17293535]
- amotl2a (located in cell junction) [direct assay: PMID 28842668]
- amotl2a (located in cell-cell junction) [direct assay: PMID 28790366]
- amotl2a (located in polymeric cytoskeletal fiber) [direct assay: PMID 28842668]